RHEA:83859: thiosulfate + [thioredoxin]-dithiol = [thioredoxin]-disulfide + hydrogen sulfide + sulfite + 2 H(+)

Participants:
- thiosulfate [trioxidosulfanidosulfate(1−)]: CHEBI:33542; formula HO3S2, charge -1; SMILES O=S(=O)([O-])S
- [thioredoxin]-dithiol: GENERIC:10698; reactive part L-cysteine residue (CHEBI:29950, position n); reactive part L-cysteine residue (CHEBI:29950, position n+3)
- [thioredoxin]-disulfide: GENERIC:10700; reactive part L-cystine residue (CHEBI:50058, position n/n+3)
- hydrogen sulfide [hydrosulfide]: CHEBI:29919; formula HS, charge -1; SMILES [SH-]
- sulfite: CHEBI:17359; formula O3S, charge -2; SMILES O=S([O-])[O-]
- 2 x H(+) [hydron]: CHEBI:15378; formula H, charge 1; SMILES [H+]
Reaction SMILES (left to right): [H]SS(=O)(=O)[O-].*N[C@@H](CS)C(*)=O.*N[C@@H](CS)C(*)=O>>*N[C@@H](CSSC[C@H](N*)C(*)=O)C(*)=O.[H][S-].O=S([O-])[O-].[H+].[H+]
Status: approved, chemically balanced.
Gene Ontology function: GO:0103041 thiosulfate-thioredoxin sulfurtransferase activity
Cross-references: EcoCyc RXN0-6385; MetaCyc RXN0-6385

Enzymes curated in Swiss-Prot (112 proteins, 112 organisms):
- Escherichia coli (strain K12): glpE, Thiosulfate sulfurtransferase GlpE (P0A6V5; experimental; PMID:10735872)
- Actinobacillus pleuropneumoniae (Haemophilus pleuropneumoniae): glpE, Thiosulfate sulfurtransferase GlpE (Q6T893; by sequence model)
- Actinobacillus pleuropneumoniae serotype 3 (strain JL03): glpE, Thiosulfate sulfurtransferase GlpE (B0BRY5; by sequence model)
- Actinobacillus pleuropneumoniae serotype 5b (strain L20): glpE, Thiosulfate sulfurtransferase GlpE (A3MYF1; by sequence model)
- Actinobacillus pleuropneumoniae serotype 7 (strain AP76): glpE, Thiosulfate sulfurtransferase GlpE (B3GZR9; by sequence model)
- Actinobacillus succinogenes (strain ATCC 55618 / DSM 22257 / CCUG 43843 / 130Z): glpE, Thiosulfate sulfurtransferase GlpE (A6VKH3; by sequence model)
- Aeromonas hydrophila subsp. hydrophila (strain ATCC 7966 / DSM 30187 / BCRC 13018 / CCUG 14551 / JCM 1027 / KCTC 2358 / NCIMB 9240 / NCTC 8049): glpE, Thiosulfate sulfurtransferase GlpE (A0KEH8; by sequence model)
- Aliivibrio fischeri (strain ATCC 700601 / ES114) (Vibrio fischeri): glpE, Thiosulfate sulfurtransferase GlpE (Q5E203; by sequence model)
- Aliivibrio fischeri (strain MJ11) (Vibrio fischeri): glpE, Thiosulfate sulfurtransferase GlpE (B5FCB8; by sequence model)
- Aliivibrio salmonicida (strain LFI1238) (Vibrio salmonicida (strain LFI1238)): glpE, Thiosulfate sulfurtransferase GlpE (B6ENU6; by sequence model)
- Citrobacter koseri (strain ATCC BAA-895 / CDC 4225-83 / SGSC4696): glpE, Thiosulfate sulfurtransferase GlpE (A8AQX5; by sequence model)
- Coxiella burnetii (strain CbuG_Q212) (Coxiella burnetii (strain Q212)): glpE, Thiosulfate sulfurtransferase GlpE (B6J185; by sequence model)
- Coxiella burnetii (strain CbuK_Q154) (Coxiella burnetii (strain Q154)): glpE, Thiosulfate sulfurtransferase GlpE (B6J836; by sequence model)
- Coxiella burnetii (strain RSA 331 / Henzerling II): glpE, Thiosulfate sulfurtransferase GlpE (A9NC75; by sequence model)
- Coxiella burnetii (strain RSA 493 / Nine Mile phase I): glpE, Thiosulfate sulfurtransferase GlpE (Q83DV5; by sequence model)
- Ectopseudomonas mendocina (strain ymp) (Pseudomonas mendocina): glpE, Thiosulfate sulfurtransferase GlpE (A4XZJ7; by sequence model)
- Edwardsiella ictaluri (strain 93-146): glpE, Thiosulfate sulfurtransferase GlpE (C5B970; by sequence model)
- Enterobacter sp. (strain 638): glpE, Thiosulfate sulfurtransferase GlpE (A4WFK9; by sequence model)
- Erwinia tasmaniensis (strain DSM 17950 / CFBP 7177 / CIP 109463 / NCPPB 4357 / Et1/99): glpE, Thiosulfate sulfurtransferase GlpE (B2VJU2; by sequence model)
- Escherichia coli (strain 55989 / EAEC): glpE, Thiosulfate sulfurtransferase GlpE (B7L4V4; by sequence model)
- Escherichia coli (strain ATCC 8739 / DSM 1576 / NBRC 3972 / NCIMB 8545 / WDCM 00012 / Crooks): glpE, Thiosulfate sulfurtransferase GlpE (B1IP41; by sequence model)
- Escherichia coli (strain K12 / DH10B): glpE, Thiosulfate sulfurtransferase GlpE (B1X770; by sequence model)
- Escherichia coli (strain K12 / MC4100 / BW2952): glpE, Thiosulfate sulfurtransferase GlpE (C4ZVX6; by sequence model)
- Escherichia coli (strain SE11): glpE, Thiosulfate sulfurtransferase GlpE (B6I2Y8; by sequence model)
- Escherichia coli (strain SMS-3-5 / SECEC): glpE, Thiosulfate sulfurtransferase GlpE (B1LI85; by sequence model)
- Escherichia coli O127:H6 (strain E2348/69 / EPEC): glpE, Thiosulfate sulfurtransferase GlpE (B7UKC9; by sequence model)
- Escherichia coli O139:H28 (strain E24377A / ETEC): glpE, Thiosulfate sulfurtransferase GlpE (A7ZSV5; by sequence model)
- Escherichia coli O157:H7: glpE, Thiosulfate sulfurtransferase GlpE (Q8X6Z5; by sequence model)
- Escherichia coli O157:H7 (strain EC4115 / EHEC): glpE, Thiosulfate sulfurtransferase GlpE (B5YUH7; by sequence model)
- Escherichia coli O17:K52:H18 (strain UMN026 / ExPEC): glpE, Thiosulfate sulfurtransferase GlpE (B7NE29; by sequence model)
- Escherichia coli O1:K1 / APEC: glpE, Thiosulfate sulfurtransferase GlpE (A1AGU8; by sequence model)
- Escherichia coli O45:K1 (strain S88 / ExPEC): glpE, Thiosulfate sulfurtransferase GlpE (B7MDQ1; by sequence model)
- Escherichia coli O6:H1 (strain CFT073 / ATCC 700928 / UPEC): glpE, Thiosulfate sulfurtransferase GlpE (P0A6V6; by sequence model)
- Escherichia coli O6:K15:H31 (strain 536 / UPEC): glpE, Thiosulfate sulfurtransferase GlpE (Q0TC43; by sequence model)
- Escherichia coli O7:K1 (strain IAI39 / ExPEC): glpE, Thiosulfate sulfurtransferase GlpE (B7NMI9; by sequence model)
- Escherichia coli O8 (strain IAI1): glpE, Thiosulfate sulfurtransferase GlpE (B7M2I5; by sequence model)
- Escherichia coli O81 (strain ED1a): glpE, Thiosulfate sulfurtransferase GlpE (B7N157; by sequence model)
- Escherichia coli O9:H4 (strain HS): glpE, Thiosulfate sulfurtransferase GlpE (A8A5N3; by sequence model)
- Escherichia fergusonii (strain ATCC 35469 / DSM 13698 / CCUG 18766 / IAM 14443 / JCM 21226 / LMG 7866 / NBRC 102419 / NCTC 12128 / CDC 0568-73): glpE, Thiosulfate sulfurtransferase GlpE (B7LSC7; by sequence model)
- Glaesserella parasuis serovar 5 (strain SH0165) (Haemophilus parasuis): glpE, Thiosulfate sulfurtransferase GlpE (B8F6J5; by sequence model)
- Haemophilus ducreyi (strain 35000HP / ATCC 700724): glpE, Thiosulfate sulfurtransferase GlpE (Q7VNZ0; by sequence model)
- Haemophilus influenzae (strain 86-028NP): glpE, Thiosulfate sulfurtransferase GlpE (Q4QMN7; by sequence model)
- Haemophilus influenzae (strain ATCC 51907 / DSM 11121 / KW20 / Rd): glpE, Thiosulfate sulfurtransferase GlpE (P44819; by sequence model)
- Haemophilus influenzae (strain PittEE): glpE, Thiosulfate sulfurtransferase GlpE (A5UE38; by sequence model)
- Haemophilus influenzae (strain PittGG): glpE, Thiosulfate sulfurtransferase GlpE (A5UHG8; by sequence model)
- Klebsiella pneumoniae subsp. pneumoniae (strain ATCC 700721 / MGH 78578): glpE, Thiosulfate sulfurtransferase GlpE (A6TF44; by sequence model)
- Klebsiella variicola (strain 342) (Klebsiella pneumoniae): glpE, Thiosulfate sulfurtransferase GlpE (B5XTR4; by sequence model)
- Mannheimia succiniciproducens (strain KCTC 0769BP / MBEL55E): glpE, Thiosulfate sulfurtransferase GlpE (Q65QH0; by sequence model)
- Pasteurella multocida (strain Pm70): glpE, Thiosulfate sulfurtransferase GlpE (Q9CL12; by sequence model)
- Pectobacterium atrosepticum (strain SCRI 1043 / ATCC BAA-672) (Erwinia carotovora subsp. atroseptica): glpE, Thiosulfate sulfurtransferase GlpE (Q6CZL2; by sequence model)
- Pectobacterium carotovorum subsp. carotovorum (strain PC1): glpE, Thiosulfate sulfurtransferase GlpE (C6DH73; by sequence model)
- Photobacterium profundum (strain SS9): glpE, Thiosulfate sulfurtransferase GlpE (Q6LVT0; by sequence model)
- Photorhabdus laumondii subsp. laumondii (strain DSM 15139 / CIP 105565 / TT01) (Photorhabdus luminescens subsp. laumondii): glpE, Thiosulfate sulfurtransferase GlpE (Q7N9W3; by sequence model)
- Proteus mirabilis (strain HI4320): glpE, Thiosulfate sulfurtransferase GlpE (B4EZM9; by sequence model)
- Pseudoalteromonas atlantica (strain T6c / ATCC BAA-1087): glpE, Thiosulfate sulfurtransferase GlpE (Q15ZU3; by sequence model)
- Pseudoalteromonas translucida (strain TAC 125): glpE, Thiosulfate sulfurtransferase GlpE (Q3IHW1; by sequence model)
- Pseudomonas aeruginosa (strain ATCC 15692 / DSM 22644 / CIP 104116 / JCM 14847 / LMG 12228 / 1C / PRS 101 / PAO1): glpE, Thiosulfate sulfurtransferase GlpE (Q9I5U8; by sequence model)
- Pseudomonas aeruginosa (strain LESB58): glpE, Thiosulfate sulfurtransferase GlpE (B7V4H5; by sequence model)
- Pseudomonas aeruginosa (strain UCBPP-PA14): glpE, Thiosulfate sulfurtransferase GlpE (Q02TH4; by sequence model)
- Pseudomonas entomophila (strain DSM 28517 / CCUG 61470 / CECT 7985 / L48): glpE, Thiosulfate sulfurtransferase GlpE (Q1IG23; by sequence model)
- Pseudomonas fluorescens (strain ATCC BAA-477 / NRRL B-23932 / Pf-5): glpE, Thiosulfate sulfurtransferase GlpE (Q4K4X2; by sequence model)
- Pseudomonas fluorescens (strain Pf0-1): glpE, Thiosulfate sulfurtransferase GlpE (Q3K5S9; by sequence model)
- Pseudomonas fluorescens (strain SBW25): glpE, Thiosulfate sulfurtransferase GlpE (C3K330; by sequence model)
- Pseudomonas paraeruginosa (strain DSM 24068 / PA7) (Pseudomonas aeruginosa (strain PA7)): glpE, Thiosulfate sulfurtransferase GlpE (A6UZ93; by sequence model)
- Pseudomonas putida (strain ATCC 47054 / DSM 6125 / CFBP 8728 / NCIMB 11950 / KT2440): glpE, Thiosulfate sulfurtransferase GlpE (Q88QT9; by sequence model)
- Pseudomonas putida (strain ATCC 700007 / DSM 6899 / JCM 31910 / BCRC 17059 / LMG 24140 / F1): glpE, Thiosulfate sulfurtransferase GlpE (A5VXJ2; by sequence model)
- Pseudomonas putida (strain GB-1): glpE, Thiosulfate sulfurtransferase GlpE (B0KJ90; by sequence model)
- Pseudomonas putida (strain W619): glpE, Thiosulfate sulfurtransferase GlpE (B1JE10; by sequence model)
- Pseudomonas savastanoi pv. phaseolicola (strain 1448A / Race 6) (Pseudomonas syringae pv. phaseolicola (strain 1448A / Race 6)): glpE, Thiosulfate sulfurtransferase GlpE (Q48NU0; by sequence model)
- Pseudomonas syringae pv. syringae (strain B728a): glpE, Thiosulfate sulfurtransferase GlpE (Q4ZMG2; by sequence model)
- Pseudomonas syringae pv. tomato (strain ATCC BAA-871 / DC3000): glpE, Thiosulfate sulfurtransferase GlpE (Q88A49; by sequence model)
- Salmonella agona (strain SL483): glpE, Thiosulfate sulfurtransferase GlpE (B5F8P1; by sequence model)
- Salmonella arizonae (strain ATCC BAA-731 / CDC346-86 / RSK2980): glpE, Thiosulfate sulfurtransferase GlpE (A9MMA6; by sequence model)
- Salmonella choleraesuis (strain SC-B67): glpE, Thiosulfate sulfurtransferase GlpE (Q57IV0; by sequence model)
- Salmonella dublin (strain CT_02021853): glpE, Thiosulfate sulfurtransferase GlpE (B5FKE4; by sequence model)
- Salmonella enteritidis PT4 (strain P125109): glpE, Thiosulfate sulfurtransferase GlpE (B5R384; by sequence model)
- Salmonella heidelberg (strain SL476): glpE, Thiosulfate sulfurtransferase GlpE (B4TKV1; by sequence model)
- Salmonella newport (strain SL254): glpE, Thiosulfate sulfurtransferase GlpE (B4SVM2; by sequence model)
- Salmonella paratyphi A (strain AKU_12601): glpE, Thiosulfate sulfurtransferase GlpE (B5BHH6; by sequence model)
- Salmonella paratyphi A (strain ATCC 9150 / SARB42): glpE, Thiosulfate sulfurtransferase GlpE (Q5PLZ7; by sequence model)
- Salmonella paratyphi B (strain ATCC BAA-1250 / SPB7): glpE, Thiosulfate sulfurtransferase GlpE (A9MTU1; by sequence model)
- Salmonella schwarzengrund (strain CVM19633): glpE, Thiosulfate sulfurtransferase GlpE (B4TY78; by sequence model)
- Salmonella typhi: glpE, Thiosulfate sulfurtransferase GlpE (P64252; by sequence model)
- Salmonella typhimurium (strain LT2 / SGSC1412 / ATCC 700720): glpE, Thiosulfate sulfurtransferase GlpE (P64251; by sequence model)
- Serratia proteamaculans (strain 568): glpE, Thiosulfate sulfurtransferase GlpE (A8GKU1; by sequence model)
- Shewanella oneidensis (strain ATCC 700550 / JCM 31522 / CIP 106686 / LMG 19005 / NCIMB 14063 / MR-1): glpE, Thiosulfate sulfurtransferase GlpE (Q8E8J2; by sequence model)
- Shigella boydii serotype 18 (strain CDC 3083-94 / BS512): glpE, Thiosulfate sulfurtransferase GlpE (B2U3N3; by sequence model)
- Shigella boydii serotype 4 (strain Sb227): glpE, Thiosulfate sulfurtransferase GlpE (Q31VK8; by sequence model)
- Shigella dysenteriae serotype 1 (strain Sd197): glpE, Thiosulfate sulfurtransferase GlpE (Q32AN7; by sequence model)
- Shigella flexneri: glpE, Thiosulfate sulfurtransferase GlpE (P0A6V7; by sequence model)
- Shigella flexneri serotype 5b (strain 8401): glpE, Thiosulfate sulfurtransferase GlpE (Q0SZP1; by sequence model)
- Shigella sonnei (strain Ss046): glpE, Thiosulfate sulfurtransferase GlpE (Q3YWA3; by sequence model)
- Sodalis glossinidius (strain morsitans): glpE, Thiosulfate sulfurtransferase GlpE (Q2NQH2; by sequence model)
- Stutzerimonas stutzeri (strain A1501) (Pseudomonas stutzeri): glpE, Thiosulfate sulfurtransferase GlpE (A4VHH7; by sequence model)
- Tolumonas auensis (strain DSM 9187 / NBRC 110442 / TA 4): glpE, Thiosulfate sulfurtransferase GlpE (C4L7X3; by sequence model)
- Vibrio atlanticus (strain LGP32) (Vibrio splendidus (strain Mel32)): glpE, Thiosulfate sulfurtransferase GlpE (B7VMA4; by sequence model)
- Vibrio campbellii (strain ATCC BAA-1116): glpE, Thiosulfate sulfurtransferase GlpE (A7MXX7; by sequence model)
- Vibrio cholerae serotype O1 (strain ATCC 39315 / El Tor Inaba N16961): glpE, Thiosulfate sulfurtransferase GlpE (Q9KVP1; by sequence model)
- Vibrio cholerae serotype O1 (strain ATCC 39541 / Classical Ogawa 395 / O395): glpE, Thiosulfate sulfurtransferase GlpE (A5F4G9; by sequence model)
- Vibrio cholerae serotype O1 (strain M66-2): glpE, Thiosulfate sulfurtransferase GlpE (C3LPU2; by sequence model)
- Vibrio parahaemolyticus serotype O3:K6 (strain RIMD 2210633): glpE, Thiosulfate sulfurtransferase GlpE (Q87KM5; by sequence model)
- Vibrio vulnificus (strain CMCP6): glpE, Thiosulfate sulfurtransferase GlpE (Q8DD53; by sequence model)
- Vibrio vulnificus (strain YJ016): glpE, Thiosulfate sulfurtransferase GlpE (Q7MQ91; by sequence model)
- Yersinia pestis: glpE, Thiosulfate sulfurtransferase GlpE (Q8ZJI3; by sequence model)
- Yersinia pestis (strain Pestoides F): glpE, Thiosulfate sulfurtransferase GlpE (A4TGR3; by sequence model)
- Yersinia pestis bv. Antiqua (strain Angola): glpE, Thiosulfate sulfurtransferase GlpE (A9R4D5; by sequence model)
- Yersinia pestis bv. Antiqua (strain Antiqua): glpE, Thiosulfate sulfurtransferase GlpE (Q1C2L3; by sequence model)
- Yersinia pestis bv. Antiqua (strain Nepal516): glpE, Thiosulfate sulfurtransferase GlpE (Q1CCK7; by sequence model)
- Yersinia pseudotuberculosis serotype I (strain IP32953): glpE, Thiosulfate sulfurtransferase GlpE (Q664J2; by sequence model)
- Yersinia pseudotuberculosis serotype IB (strain PB1/+): glpE, Thiosulfate sulfurtransferase GlpE (B2K5W3; by sequence model)
- Yersinia pseudotuberculosis serotype O:1b (strain IP 31758): glpE, Thiosulfate sulfurtransferase GlpE (A7FNW5; by sequence model)
- Yersinia pseudotuberculosis serotype O:3 (strain YPIII): glpE, Thiosulfate sulfurtransferase GlpE (B1JHY9; by sequence model)

Literature: PMID:10735872
